SynGO synapse annotation of Rpl23a
GO-CAM causal activity model. Organism: Mus musculus.
Rationale: 14/5/2018 Pim rule: NAS_CPLX_1 rationale: Polyribosomes are present in dendritic spines (PMID:12165474, electron microscopy). RL23A is a generally accepted constituent of the ribosome. No functions of RL23A are known independent from the ribosomal complex. Inference to term 'ribosome (GO:0005840)' part_of 'postsynapse (GO:0098794)' is trivial. C_ref CC: PMID:12165474 (dendritic spine head) P_inf CC: SynGO ID #3157 P_inf CC additional: - Bayes et al.(2012), PMID:23071613, TableS1, prep:psd - Distler et al.(2014), PMID:25211037, Table S1, prep:synapse Complex membership: RL23A protein is a fixed member of the 60S ribosomal subunit complex. - Shown in crystal structure (PMID:28138070, see Fig.1, name: ul23) - GO annotations to 'structural constituent of ribosome' (ISO and IEA). Experimental description: "In-depth protein profiling of the postsynaptic density from mouse hippocampus using data-independent acquisition proteomics."
Gene products: Rpl23a

Annotated activities:
1. activity of Rpl23a [PMID 25211037]
   occurs in: ribosome (part of postsynapse) [PMID 25211037]